2-(Hydroxymethyl)-4-oxobutanoate (cpd02537) in ModelSEED biochemistry

formula C5H7O4, charge -1, mass 131.0; SMILES O=CCC(CO)C(=O)[O-]; InChIKey QZXWGGGNYORFOK-UHFFFAOYSA-M

Synonyms: 2-Hydroxymethyl succinate semialdehyde; 2-hydroxymethyl succinate semialdehyde; 2-hydroxymethyl-4-oxobutanoate; alpha-Hydroxymethyl succinate semialdehyde; alpha-hydroxymethyl succinate semialdehyde

KEGG C04106; MetaCyc 2-HYDROXYMETHYL-4-OXOBUTANOATE; ChEBI 58135

Formed in:
- 2 H2O + H+ + 2-(Acetamidomethylene)-3-(hydroxymethyl)succinate => CO2 + NH3 + Acetate + 2-(Hydroxymethyl)-4-oxobutanoate (rxn03048, EC 3.5.1.66)
- 2 H2O + H+ + 2-(acetamidomethylene)-3-(hydroxymethyl)succinate => CO2 + NH3 + Acetate + 2-(Hydroxymethyl)-4-oxobutanoate (rxn49159)